PLEKHM1 (pleckstrin homology domain containing, family M (with RUN domain) member 1)
Signalling relations curated in SPIKE. Organism: Homo sapiens.

Interacts with: SERPINB9 (IP) [PMID 16169070]; GADD45G (IP) [PMID 16713569]; EIF2S2 (IP) [PMID 16169070]; SMPD3 (Y2H) [PMID 17145710]; MOB4 (IP) [PMID 16169070]; PAFAH1B3 (IP) [PMID 16169070]